References for The Lantibiotic Immunity Protein/Serine Connector (LIP/SIP) Family (TC 9.A.29)
============================================================

Okuda, K., S. Yanagihara, T. Sugayama, T. Zendo, J. Nakayama, and K. Sonomoto. (2010). Functional significance of the E loop, a novel motif conserved in the lantibiotic immunity ATP-binding cassette transport systems. J. Bacteriol. 192: 2801-2808.
Usami, Y., Y. Wu, and H.G. Göttlinger. (2015). SERINC3 and SERINC5 restrict HIV-1 infectivity and are counteracted by Nef. Nature 526: 218-223.